Paral1, Rbm14, Pparg mouse PMID:29075020
GO-CAM causal activity model. Organism: Mus musculus.
Gene products: Paral1, Pparg, Rbm14

Activities:
1. activity of Paral1 [PMID 29075020]
   is causally upstream of or within adipose tissue development [PMID 29075020]
2. activity of Paral1 [PMID 29075020]
   is causally upstream of or within step 3 (peroxisome proliferator activated receptor signaling pathway) [PMID 29075020]
3. peroxisome proliferator activated receptor signaling pathway
   input: Pparg [PMID 29075020]
4. lncRNA binding, enabled by Rbm14 [PMID 29075020]
   input: Paral1 [PMID 29075020]
5. activity of Paral1 [PMID 29075020]
   is causally upstream of or within response to nutrient levels [PMID 29075020]
6. protein binding, enabled by Paral1 [PMID 29075020]